iIS312: *Purine Metabolism
Organism: Trypanosoma cruzi Dm28c
53 reactions and 45 genes.

- Adenosine + H2O → Adenine + D-Ribose in the cytosol. Adenosine hydrolase (EC 3.2.2.8, 3.2.2.7, 3.2.2.1), encoded by TCDM_00313.
- Adenine + 5-Phospho-alpha-D-ribose 1-diphosphate ⇌ AMP C10H12N5O7P + Diphosphate in the cytosol. Adenine phosphoribosyltransferase (EC 2.4.2.8, 2.4.2.7), encoded by TCDM_01381 or TCDM_01382.
- Guanosine + H2O → Guanine + D-Ribose in the cytosol. Ribosylpyrimidine nucleosidase (EC 3.2.2.8, 3.2.2.1), encoded by TCDM_00313.
- Guanine + 5-Phospho-alpha-D-ribose 1-diphosphate ⇌ GMP + Diphosphate in the cytosol. Guanine phosphoribosyltransferase (EC 2.4.2.8, 2.4.2.7, 2.4.2.22), encoded by TCDM_01381 or TCDM_01382.
- ATP C10H12N5O13P3 + GMP ⇌ ADP C10H12N5O10P2 + GDP in the cytosol. Guanylate kinase (GMP:ATP) (EC 2.7.4.8), encoded by TCDM_04894 or TCDM_06585.
- Guanine + H2O + H+ → Ammonium + Xanthine in the cytosol. Guanine deaminase (EC 3.5.4.3), encoded by TCDM_04261.
- H2O + Inosine → Hypoxanthine + D-Ribose in the cytosol. Inosine hydrolase (EC 3.2.2.8, 3.2.2.2, 3.2.2.1), encoded by TCDM_00313.
- H2O + Xanthosine → D-Ribose + Xanthine in the cytosol. Xanthosine hydrolase (EC 3.2.2.1), encoded by TCDM_00313.
- ADP + Reduced tryparedoxin → DADP + H2O + Oxidized tryparedoxin in the nucleus. Ribonucleoside-diphosphate reductase, nuclear (tryparedoxin) (EC 1.17.4.1), encoded by TCDM_04552 or TCDM_08240.
- ATP + DADP ⇌ ADP + DATP in the nucleus. Nucleoside-diphosphate kinase (ATP:dADP), nuclear (EC 2.7.4.6), encoded by TCDM_00105 or TCDM_02792.
- L-Aspartate + GTP + IMP → N6-(1,2-Dicarboxyethyl)-AMP + GDP + 2 H+ + Phosphate in the cytosol. Adenylosuccinate synthase (EC 6.3.4.4), encoded by TCDM_08690.
- N6-(1,2-Dicarboxyethyl)-AMP ⇌ AMP C10H12N5O7P + Fumarate in the cytosol. Adenylsuccinate lyase (EC 4.3.2.2), encoded by TCDM_07701.
- (S)-2-[5-Amino-1-(5-phospho-D-ribosyl)imidazole-4-carboxamido]succinate ⇌ 5-Amino-1-(5-Phospho-D-ribosyl)imidazole-4-carboxamide + Fumarate in the cytosol. Adenylosuccinate lyase (EC 4.3.2.2), encoded by TCDM_07701.
- 5-Amino-1-(5-Phospho-D-ribosyl)imidazole-4-carboxamide + Diphosphate ⇌ 5 Amino 4 imidazolecarboxyamide + 5-Phospho-alpha-D-ribose 1-diphosphate in the cytosol. 1-(5'-Phosphoribosyl)-5-amino-4-imidazolecarboxamide:pyrophosphate phosphoribosyltransferase, encoded by TCDM_01381 or TCDM_01382.
- Adenosine + ATP C10H12N5O13P3 ⇌ ADP C10H12N5O10P2 + AMP C10H12N5O7P + H+ in the cytosol. Adenosine kinase (EC 2.7.1.74, 2.7.1.20), encoded by TCDM_01513 or TCDM_02507.
- Adenosine + ATP C10H12N5O13P3 ⇌ ADP C10H12N5O10P2 + AMP C10H12N5O7P + H+ in the peroxisome/glyoxysome. Adenosine kinase, encoded by TCDM_01513 or TCDM_02508.
- Adenosine + ATP C10H12N5O13P3 ⇌ ADP C10H12N5O10P2 + AMP + H+ in the mitochondria. Adenosine kinase, mitochondria (EC 2.7.1.74, 2.7.1.20), encoded by TCDM_01513 or TCDM_02509.
- Adenosine + ATP ⇌ ADP + AMP + H+ in the endoplasmic reticulum. Adenosine kinase, encoded by TCDM_01513 or TCDM_02510.
- ATP C10H12N5O13P3 + Deoxyadenosine → ADP C10H12N5O10P2 + DAMP + H+ in the cytosol. Deoxyadenosine kinase (EC 2.7.1.74, 2.7.1.145, 2.7.1.76), no gene assigned.
- AMP C10H12N5O7P + ATP C10H12N5O13P3 ⇌ 2 ADP C10H12N5O10P2 in the cytosol. Adenylate kinase (EC 2.7.4.3), encoded by TCDM_03235 or TCDM_04158 or TCDM_08877 or TCDM_13770 or TCDM_13973 or TCDM_14420.
- AMP + ATP C10H12N5O13P3 ⇌ 2 ADP C10H12N5O10P2 in the mitochondria. Adenylate kinase  mitochondrial (EC 2.7.4.3), encoded by TCDM_03235 or TCDM_04158 or TCDM_08877 or TCDM_13770 or TCDM_13973 or TCDM_14420.
- AMP C10H12N5O7P + H2O ⇌ IMP + Ammonia in the peroxisome/glyoxysome. Adenosine monophosphate deaminase, encoded by TCDM_06911 or TCDM_06912 or TCDM_07353 or TCDM_07809 or TCDM_07810 or TCDM_08771.
- H2O + IMP + NAD+ → H+ + NADH + Xanthosine 5'-phosphate in the peroxisome/glyoxysome. IMP dehydrogenase, glycosome, encoded by TCDM_09871.
- ATP C10H12N5O13P3 + Alpha-D-Ribose 5-phosphate → AMP C10H12N5O7P + H+ + 5-Phospho-alpha-D-ribose 1-diphosphate in the cytosol. Phosphoribosylpyrophosphate synthetase (EC 2.7.6.1), encoded by TCDM_01624 or TCDM_02935 or TCDM_04347 or TCDM_07491.
- ATP C10H12N5O13P3 + Alpha-D-Ribose 5-phosphate → AMP C10H12N5O7P + H+ + 5-Phospho-alpha-D-ribose 1-diphosphate in the peroxisome/glyoxysome. Phosphoribosylpyrophosphate synthetase, encoded by TCDM_01624 or TCDM_02935 or TCDM_04347 or TCDM_07491.
- Hypoxanthine + 5-Phospho-alpha-D-ribose 1-diphosphate → IMP + Diphosphate in the peroxisome/glyoxysome. Hypoxanthine phosphoribosyltransferase (Hypoxanthine), encoded by TCDM_05590.
- ATP C10H12N5O13P3 + GDP ⇌ ADP C10H12N5O10P2 + GTP in the cytosol. Nucleoside-diphosphate kinase (ATP:GDP) (EC 2.7.4.6), encoded by TCDM_00105 or TCDM_02792.
- ATP C10H12N5O13P3 + UDP ⇌ ADP C10H12N5O10P2 + UTP in the cytosol. Nucleoside-diphosphate kinase (ATP:UDP) (EC 2.7.4.6), encoded by TCDM_00105 or TCDM_02792.
- ATP C10H12N5O13P3 + CDP ⇌ ADP C10H12N5O10P2 + CTP in the cytosol. Nucleoside-diphosphate kinase (ATP:CDP) (EC 2.7.4.6), encoded by TCDM_00105 or TCDM_02792.
- ATP C10H12N5O13P3 + DTDP ⇌ ADP C10H12N5O10P2 + DTTP in the cytosol. Nucleoside-diphosphate kinase (ATP:dTDP) (EC 2.7.4.6), encoded by TCDM_00105 or TCDM_02792.
- ATP C10H12N5O13P3 + DUDP ⇌ ADP C10H12N5O10P2 + DUTP in the cytosol. Nucleoside-diphosphate kinase (ATP:dUDP) (EC 2.7.4.6), encoded by TCDM_00105 or TCDM_02792.
- ATP C10H12N5O13P3 + DCDP ⇌ ADP C10H12N5O10P2 + DCTP in the cytosol. Nucleoside-diphosphate kinase (ATP:dCDP) (EC 2.7.4.6), encoded by TCDM_00105 or TCDM_02792.
- ATP C10H12N5O13P3 + DADP ⇌ ADP C10H12N5O10P2 + DATP in the cytosol. Nucleoside-diphosphate kinase (ATP:dADP) (EC 2.7.4.6), encoded by TCDM_00105 or TCDM_02792.
- ATP C10H12N5O13P3 + IDP ⇌ ADP C10H12N5O10P2 + ITP in the cytosol. Nucleoside diphosphate kinase  ATPIDP (EC 2.7.4.6), encoded by TCDM_00105 or TCDM_02792.
- ATP C10H12N5O13P3 + DIDP; 2'-deoxyinosine-5'-diphosphate(3-) + H+ ⇌ ADP C10H12N5O10P2 + DITP(4-) in the cytosol. Nucleoside-diphophate kinase (ATP:IDP), encoded by TCDM_00105 or TCDM_02792.
- ATP C10H12N5O13P3 → CAMP + Diphosphate in the cytosol. Adenylate cyclase (EC 4.6.1.1), encoded by TCDM_04492 or TCDM_05518 or TCDM_06651 or TCDM_06652 or TCDM_06674 or TCDM_11064 or TCDM_13070.
- ATP + GMP ⇌ ADP + GDP in the endoplasmic reticulum. Guanylate kinase (GMP:ATP), encoded by TCDM_04894 or TCDM_06585.
- ATP C10H12N5O13P3 + DGMP ⇌ ADP C10H12N5O10P2 + DGDP in the cytosol. Deoxyguanylate kinase (dGMP:ATP) (EC 2.7.4.13, 2.7.4.12, 2.7.4.8), encoded by TCDM_04894 or TCDM_06585.
- ATP C10H12N5O13P3 + DGDP ⇌ ADP C10H12N5O10P2 + DGTP in the cytosol. Nucleoside-diphosphate kinase (ATP:dGDP) (EC 2.7.4.6), encoded by TCDM_00105 or TCDM_02792.
- ATP + DGMP ⇌ ADP + DGDP in the endoplasmic reticulum. Deoxyguanylate kinase (dGMP:ATP), encoded by TCDM_04894 or TCDM_06585.
- ATP C10H12N5O13P3 + L-Glutamine + H2O + Xanthosine 5'-phosphate → AMP C10H12N5O7P + L-Glutamate + GMP + 2 H+ + Diphosphate in the cytosol. GMP synthase (EC 6.3.5.2), encoded by TCDM_06857.
- ATP + GDP ⇌ ADP + GTP in the nucleus. Nucleoside-diphosphate kinase (ATP:GDP), nuclear (EC 2.7.4.6), encoded by TCDM_00105 or TCDM_02792.
- ATP + UDP ⇌ ADP + UTP in the nucleus. Nucleoside-diphosphate kinase (ATP:UDP), nuclear (EC 2.7.4.6), encoded by TCDM_00105 or TCDM_02792.
- ATP + CDP ⇌ ADP + CTP in the nucleus. Nucleoside-diphosphate kinase (ATP:CDP),nuclear (EC 2.7.4.6), encoded by TCDM_00105 or TCDM_02792.
- ATP + DTDP ⇌ ADP + DTTP in the nucleus. Nucleoside-diphosphate kinase (ATP:dTDP), nuclear (EC 2.7.4.6), encoded by TCDM_00105 or TCDM_02792.
- ATP + IDP ⇌ ADP + ITP in the nucleus. Nucleoside-diphosphate kinase (ATP:IDP), nuclear (EC 2.7.4.6), encoded by TCDM_00105 or TCDM_02792.
- ATP + DIDP; 2'-deoxyinosine-5'-diphosphate(3-) + H+ ⇌ ADP + DITP(4-) in the nucleus. Nucleoside-diphophate kinase (ATP:IDP), encoded by TCDM_00105 or TCDM_02792.
- GDP + Reduced tryparedoxin → DGDP + H2O + Oxidized tryparedoxin in the nucleus. Ribonucleoside-diphosphate reductase (GDP), nuclear (tryparedoxin) (EC 1.17.4.1), encoded by TCDM_04552 or TCDM_08240.
- ATP + DGDP ⇌ ADP + DGTP in the nucleus. Nucleoside-diphosphate kinase (ATP:dGDP), nuclear (EC 2.7.4.6), encoded by TCDM_00105 or TCDM_02792.
- CDP + Reduced tryparedoxin → DCDP + H2O + Oxidized tryparedoxin in the nucleus. Ribonucleoside-diphosphate reductase (CDP), nuclear (tryparedoxin) (EC 1.17.4.1), encoded by TCDM_04552 or TCDM_08241.
- ATP + DCDP ⇌ ADP + DCTP in the nucleus. Nucleoside-diphosphate kinase (ATP:dCDP), nuclear (EC 2.7.4.6), encoded by TCDM_00105 or TCDM_02792.
- Reduced tryparedoxin + UDP → DUDP + H2O + Oxidized tryparedoxin in the nucleus. Ribonucleoside-diphosphate reductase (UDP), nuclear (tryparedoxin) (EC 1.17.4.1), encoded by TCDM_04552 or TCDM_08242.
- ATP + DUDP ⇌ ADP + DUTP in the nucleus. Nucleoside-diphosphate kinase (ATP:dUDP), nuclear (EC 2.7.4.6), encoded by TCDM_00105 or TCDM_02792.